Possible Homo sapiens genes, matched automatically to the figure's text: CDH1, MET, SNAI1, TEAD1

Paper: Temporal Perturbation of the Wnt Signaling Pathway in the Control of Cell Reprogramming Is Modulated by TCF1. Francesco Aulicino, et al. Stem Cell Reports. 2014 May 6;2(5):707-720. PMC4050487, GA1
Pathway figure: Temporal Perturbation of the Wnt Signaling Pathway in the Control of Cell Reprogramming Is Modulated by TCF1
